# O1a-O7a:*-C7a:C8y-C8y
KEGG reaction class RC00476 (atom-type changes at the reaction centre, the different atoms and the matched atoms)

Substrate-product pairs
* 4-Methylumbelliferone / 4-Methylumbelliferyl acetate
* Hydroquinone / 4-Hydroxyphenyl acetate
* Phenol / Phenyl acetate
* Hydroquinone / 4-Hydroxyphenyl-4-hydroxybenzoate
* Catechol / 2-Hydroxy-6-oxo-6-(2-hydroxyphenoxy)-hexa-2,4-dienoate
* SN-38 / Irinotecan
* SN-38 / NPC
* Salicylate / Aspirin
* Orsellinate / Lecanoric acid
* Phenyl acetate / Phenol
* Gallate / Digallate

Reactions
* 4-Methylumbelliferyl acetate + H2O <=> 4-Methylumbelliferone + Acetate (R04141)
* 4-Hydroxyphenyl acetate + H2O <=> Hydroquinone + Acetate (R06893)
* Phenol + Acetate <=> Phenyl acetate + H2O (R01241)
* 4-Hydroxyphenyl-4-hydroxybenzoate + H2O <=> 4-Hydroxybenzoate + Hydroquinone (R09105)
* 2-Hydroxy-6-oxo-6-(2-hydroxyphenoxy)-hexa-2,4-dienoate + H2O <=> 2-Hydroxymuconate + Catechol (R05361)
* Irinotecan + H2O <=> SN-38 + 1,4'-Bipiperidine-1'-carboxylic acid (R08255)
* NPC + H2O <=> SN-38 + 4-Amino-1-piperidinecarboxylic acid (R08258)
* Aspirin + H2O <=> Salicylate + Acetate (R02942)
* Lecanoric acid + H2O <=> 2 Orsellinate (R00054)
* Phenyl acetate + H2O <=> Phenol + Acetate (R07342)
* Digallate + H2O <=> 2 Gallate (R00053)

Pathways
* Bisphenol degradation (rn00363)
* Dioxin degradation (rn00621)
* Drug metabolism - other enzymes (rn00983)
* Metabolic pathways (rn01100)
* Microbial metabolism in diverse environments (rn01120)
* Degradation of aromatic compounds (rn01220)

Orthologs
* carboxylesterase 1 [EC:3.1.1.1] (K01044)
* carboxylesterase 2 [EC:3.1.1.1 3.1.1.84 3.1.1.56] (K03927)
* 2-hydroxy-6-oxo-6-(2-hydroxyphenoxy)-hexa-2,4-dienoate hydrolase [EC:3.7.1.-] (K22717)
